Membrane Lipid Metabolism (fatty acid desaturation) in an organism that the file does not name
Subsystem of OptFlux repository model iAK692, a genome-scale metabolic model of an organism that the file does not name. It holds 4 reactions and 3 genes.

1. SP0670, EC 1.14.19.1
   Palmitoyl-ACP (n-C16:0ACP) + NADP+ → cis-hexadec-9-enoyl-[acyl-carrier protein] (n-C16:1) + NADPH + H+  (cytosol)
   Genes: SPLC1_S410050

2. SP0671, EC 1.14.19.1
   H+ + NADH + Octadecanoyl-ACP (n-C18:0ACP) → NAD+ + cis-octadec-11-enoyl-[acyl-carrier protein] (n-C18:1(9))  (cytosol)
   Genes: SPLC1_S410050

3. SP0672, EC 1.14.99.-
   H+ + NADH + cis-octadec-11-enoyl-[acyl-carrier protein] (n-C18:1(9)) → NAD+ + linoleic-ACP  (cytosol)
   Genes: SPLC1_S203780

4. SP0673, EC 1.14.19.3
   H+ + NADH + linoleic-ACP → NAD+ + g-linolenic-ACP  (cytosol)
   Genes: SPLC1_S411740